Caption: Changes in the expression of genes encoding TCA cycle and glyoxylate shunt enzymes and small RNAs (fnrS and spf) during the metal exposures. Genes involved in this pathway are overlaid with transcriptomic data showing differential expression in response to 30 µM Ni, 15 µM Cu, and the combined Ni + Cu treatment
Paper: The molecular basis of the synergistic toxicity of nickel and copper, common environmental co-contaminants. Linda Darwiche, et al. Appl Environ Microbiol. 2025 Dec;91(12). PMC12724342, F7
Pathway figure: Changes in the expression of genes encoding TCA cycle and glyoxylate shunt enzymes and small RNAs (fnrS and spf) during the metal exposures
